C-terminal binding protein 1 (gene CTBP1, UniProt A5D9F1, BMDBP02567)

Organism: Bos taurus
Type: enzyme
General function: Coenzyme transport and metabolism

Associated metabolites:
NADH